TusE-L-cysteine (cpd28285) in ModelSEED biochemistry

formula C3H6NOR2S, charge 1; SMILES *[NH2+][C@@H](CS)C(*)=O

Synonyms: a [TusE sulfur carrier protein]-L-cysteine

MetaCyc TusE-L-cysteine

Formed in:
- ATP + 2 H+ + TusE-S-sulfanylcysteine + tRNA-uridine34 <=> PPi + AMP + TusE-L-cysteine + tRNA-2-thiouridine34 (rxn26002)
- ATP + Donor-H2 + TusE-S-sulfanylcysteine + tRNA-uridine34 <=> PPi + AMP + H+ + Acceptor + TusE-L-cysteine + tRNA-2-thiouridine34 (rxn46759)
- L-Cysteine-Desulfurases + TusE-S-sulfanylcysteine <=> Persulfurated-L-cysteine-desulfurases + TusE-L-cysteine (rxn60146)
Consumed in:
- C15812 + TusE-L-cysteine <=> L-Cysteine-Desulfurases + TusE-S-sulfanylcysteine (rxn45270)